Pathway figure: Schematic representation of the relationship between ASK1 and AB
Paper: Apoptosis Signal Regulating Kinase 1 (ASK1): Potential as a Therapeutic Target for Alzheimer’s Disease. Juhyun Song, et al. Int J Mol Sci. 2014 Feb;15(2):2119-2129. PMC3958840, F2

Caption: Schematic representation of the relationship between ASK1 and Aβ. Aβ activates ASK1 and MKK3/6 by ROS. Aβ induces the JNK signal pathway, which induces neuronal cell death and phosphorylation of tau protein. Finally, activation of ASK1 by Aβ is associated with neuronal cell death and phosphorylation of tau protein.
